CC2D1B: pathway-derived functional interactions
Reactome functional interaction network. Organism: Homo sapiens.

CC2D1B is acted on by [expression control] MAX, USF1.
CC2D1B is functionally linked, without direction, to [same complex, shared input] CHMP2A, CHMP2B, CHMP3, CHMP4A, CHMP4B, CHMP4C, CHMP6, CHMP7, IST1, LEMD2, SPAST, VPS4A.